# kelch-like protein 21
KEGG ortholog K10458
Symbol: KLHL21

## Functional classification
KEGG Orthology (KO) > Brite Hierarchies > Protein families: genetic information processing > Ubiquitin system
Ubiquitin system > Ubiquitin ligases (E3) > Multi subunit type E3 > Cul3 complex > Adoptor and target recognizing subunit (BTB)

## Genes in model organisms
Homo sapiens (human): KLHL21
Mus musculus (house mouse): Klhl21
Rattus norvegicus (rat): Klhl21
Danio rerio (zebrafish): klhl21

## References
Maerki S et al. The Cul3-KLHL21 E3 ubiquitin ligase targets aurora B to midzone microtubules in anaphase and is required for cytokinesis. J Cell Biol 187:791-800 (2009) doi:10.1083/jcb.200906117
